SynGO synapse annotation of Atr
Organism: Mus musculus
Type: Gene Ontology causal activity model
Rationale: Figure 5: confocal and super-resolution immunofluorescence imaging of ATR in 21DIV cultured cortical neurons showed co-localization with Clathrin and β-adaptin at synaptic puncta. Figure 6, S5: super-resolution microscopy showed ATR co-localized with PSD95 (DLG4) and chromogranin-A (a DCV marker), but also in close proximity to Bassoon (BSN) in 21DIV cultured cortical neurons. Figure 7, S6: super-resolution microscopy showed ATR co-localized with VGAT but not VGLUT in 21DIV cultured cortical neurons. ATR pulldowns yield VGAT but not VGLUT. authors summarise; "Taken together, these data strongly suggest that ATM is located in association with excitatory vesicles, while ATR is associated with inhibitory vesicles, consistent with their differential effects on the E/I balance in our cultures.". Experimental description: M&M: "Cultures of mouse cortical neurons were prepared from"
Gene products: Atr

Annotated activities:
1. activity of Atr [PMID 29279380]
   occurs in: extrinsic component of synaptic vesicle membrane (part of GABA-ergic synapse (part of cerebral cortex)) [PMID 29279380]